T-cell surface glycoprotein CD3 gamma chain
KEGG ortholog K06452
Symbol: CD3G

[Pathways]
* Hematopoietic cell lineage (map04640)
* Th1 and Th2 cell differentiation (map04658)
* Th17 cell differentiation (map04659)
* T cell receptor signaling pathway (map04660)
* Chagas disease (map05142)
* Measles (map05162)
* Human T-cell leukemia virus 1 infection (map05166)
* Epstein-Barr virus infection (map05169)
* Human immunodeficiency virus 1 infection (map05170)
* PD-L1 expression and PD-1 checkpoint pathway in cancer (map05235)

[Diseases]
* Combined immunodeficiency (H00093)

[Functional classification]
* KEGG Orthology (KO) > Brite Hierarchies > Protein families: signaling and cellular processes > CD molecules
* CD molecules > Proteins

[Genes in model organisms]
* Homo sapiens (human): CD3G
* Mus musculus (house mouse): Cd3g
* Rattus norvegicus (rat): Cd3g

[References]
* Krissansen GW et al. Primary structure of the T3 gamma subunit of the T3/T cell antigen receptor complex deduced from cDNA sequences: evolution of the T3 gamma and delta subunits. EMBO J 5:1799-808 (1986) PMID:2944745
* Gokturk B et al. CD3G gene defects in familial autoimmune thyroiditis. Scand J Immunol 80:354-61 (2014) doi:10.1111/sji.12200
